Pathway: glycolysis
Organism: Aliivibrio salmonicida (strain LFI1238) (Vibrio salmonicida (strain LFI1238))

Class: Carbohydrate degradation

Sub-pathway: D-glyceraldehyde 3-phosphate and glycerone phosphate from D-glucose
Step 2 of 4: Glucose-6-phosphate isomerase, gene pgi (VSAL_I0385), UniProt B6ELK8, EC 5.3.1.9
  alpha-D-glucose 6-phosphate = beta-D-fructose 6-phosphate [RHEA:11816]
  Location: Cytoplasm
  Evidence for the pathway: by sequence model
Step 3 of 4: ATP-dependent 6-phosphofructokinase, gene pfkA (VSAL_I2794), UniProt B6EMS4, EC 2.7.1.11
  beta-D-fructose 6-phosphate + ATP = beta-D-fructose 1,6-bisphosphate + ADP + H(+) [RHEA:16109]
  Cofactors: Mg(2+)
  Regulation: Allosterically activated by ADP and other diphosphonucleosides, and allosterically inhibited by phosphoenolpyruvate.
  Location: Cytoplasm
  Evidence for the pathway: by sequence model

Sub-pathway: D-glyceraldehyde 3-phosphate from glycerone phosphate
Step 1 of 1: Triosephosphate isomerase, gene tpiA (VSAL_I0283), UniProt B6EPI8, EC 5.3.1.1
  D-glyceraldehyde 3-phosphate = dihydroxyacetone phosphate [RHEA:18585]
  Location: Cytoplasm
  Evidence for the pathway: by sequence model

Sub-pathway: pyruvate from D-glyceraldehyde 3-phosphate
Step 2 of 5: Phosphoglycerate kinase, gene pgk (VSAL_I0556), UniProt B6EMW2, EC 2.7.2.3
  (2R)-3-phosphoglycerate + ATP = (2R)-3-phospho-glyceroyl phosphate + ADP [RHEA:14801]
  Location: Cytoplasm
  Evidence for the pathway: by sequence model
Step 4 of 5: Enolase, gene eno (VSAL_I2514), UniProt B6EKL8, EC 4.2.1.11
  (2R)-2-phosphoglycerate = phosphoenolpyruvate + H2O [RHEA:10164]
  Cofactors: Mg(2+)
  Location: Cytoplasm. Secreted. Cell surface
  Evidence for the pathway: by sequence model
